Organism: Bradyrhizobium sp. (strain BTAi1 / ATCC BAA-1182)

Sub-pathway: succinate from succinyl-CoA (ligase route)
Step 1 of 1: Succinate--CoA ligase [ADP-forming] subunit beta, gene sucC (BBta_0393), UniProt A5E936, EC 6.2.1.5
  succinyl-CoA + ADP + phosphate => succinate + ATP + CoA [RHEA:17661]
  succinyl-CoA + GDP + phosphate => GTP + succinate + CoA [RHEA:22120]
  Cofactors: Mg(2+)
  Evidence for the pathway: by sequence model

Pathway: tricarboxylic acid cycle (carbohydrate metabolism) in Bradyrhizobium sp. (strain BTAi1 / ATCC BAA-1182).
